Equation: 2-deoxy-scyllo-inosamine + NAD(+) = 3-amino-2,3-dideoxy-scyllo-inosose + NADH + H(+)
Left side:
- 2-deoxy-scyllo-inosamine [2-deoxy-scyllo-inosamine(1+)]: CHEBI:65003; formula C6H14NO4, charge 1; SMILES [NH3+][C@H]1C[C@@H](O)[C@H](O)[C@@H](O)[C@@H]1O
- NAD(+) [NAD(1−)]: CHEBI:57540; formula C21H26N7O14P2, charge -1; SMILES NC(=O)c1ccc[n+]([C@@H]2O[C@H](COP(=O)([O-])OP(=O)([O-])OC[C@H]3O[C@@H](n4cnc5c(N)ncnc54)[C@H](O)[C@@H]3O)[C@@H](O)[C@H]2O)c1
Right side:
- 3-amino-2,3-dideoxy-scyllo-inosose [3-ammonio-2,3-dideoxy-scyllo-inosose(1+)]: CHEBI:65002; formula C6H12NO4, charge 1; SMILES [NH3+][C@H]1CC(=O)[C@H](O)[C@@H](O)[C@@H]1O
- NADH [NADH(2−)]: CHEBI:57945; formula C21H27N7O14P2, charge -2; SMILES NC(=O)C1=CN([C@@H]2O[C@H](COP(=O)([O-])OP(=O)([O-])OC[C@H]3O[C@@H](n4cnc5c(N)ncnc54)[C@H](O)[C@@H]3O)[C@@H](O)[C@H]2O)C=CC1
- H(+) [hydron]: CHEBI:15378; formula H, charge 1; SMILES [H+]
Reaction SMILES (left to right): [NH3+][C@H]1C[C@@H](O)[C@H](O)[C@@H](O)[C@@H]1O.NC(=O)C1=CC=C[N+]([C@@H]2O[C@H](COP(=O)([O-])OP(=O)([O-])OC[C@H]3O[C@@H](N4C=NC5=C4N=CN=C5N)[C@H](O)[C@@H]3O)[C@@H](O)[C@H]2O)=C1>>[NH3+][C@H]1CC(=O)[C@H](O)[C@@H](O)[C@@H]1O.NC(=O)C1=CN([C@@H]2O[C@H](COP(=O)([O-])OP(=O)([O-])OC[C@H]3O[C@@H](N4C=NC5=C4N=CN=C5N)[C@H](O)[C@@H]3O)[C@@H](O)[C@H]2O)C=CC1.[H+]
Status: approved, chemically balanced.

Enzymes curated in Swiss-Prot (7 proteins, 7 organisms):
- Streptomyces fradiae (Streptomyces roseoflavus): neoA (Q53U21; experimental; PMID:16506694)
- Micromonospora echinospora (Micromonospora purpurea): gacH (Q70KF0)
- Streptoalloteichus tenebrarius (strain ATCC 17920 / DSM 40477 / JCM 4838 / CBS 697.72 / NBRC 16177 / NCIMB 11028 / NRRL B-12390 / A12253. 1 / ISP 5477) (Streptomyces tenebrarius): tobE (Q2MF22)
- Streptomyces kanamyceticus: kanE (Q6L743)
- Streptomyces lividus: livE (Q2MF72)
- Streptomyces paromomycinus (Streptomyces rimosus subsp. paromomycinus): parE (Q2MFP3)
- Streptomyces ribosidificus: rbmC (Q4R0W1)

Literature: PMID:16506694, PMID:19466609

Enzyme classification: EC 1.1.1.329, 2-deoxy-scyllo-inosamine dehydrogenase
Cross-references: MetaCyc RXN-13118; KEGG R08892
Rhea entry RHEA:33883.
